Proteus phage endoribonuclease
KEGG ortholog K27641

## Functional classification
* KEGG Orthology (KO) > Not Included in Pathway or Brite > Unclassified: genetic information processing > Viral proteins
